sterol esterase
Rhea reaction RHEA:10100

Enzyme classification: EC 3.1.1.13, sterol esterase
Equation: a sterol ester + H2O = a sterol + a fatty acid + H(+)
Left side:
- a sterol ester [sterol ester]: CHEBI:35915; formula C20H30O2R2, charge 0; SMILES *C(=O)OC1CCC2(C)C(CCC3C4CCC(*)C4(C)CCC32)C1
- H2O [water]: CHEBI:15377; formula H2O, charge 0; SMILES O
Right side:
- a sterol [sterol]: CHEBI:15889; formula C19H31OR, charge 0; SMILES *C1CCC2C3CCC4CC(O)CCC4(C)C3CCC12C
- a fatty acid [fatty acid anion]: CHEBI:28868; formula CO2R, charge -1; SMILES *C(=O)[O-]
- H(+) [hydron]: CHEBI:15378; formula H, charge 1; SMILES [H+]
Reaction SMILES (left to right): *C(=O)OC1CCC2(C)C(CCC3C4CCC(*)C4(C)CCC32)C1.[H]O[H]>>*C1CCC2C3CCC4CC(O)CCC4(C)C3CCC12C.*C(=O)[O-].[H+]
Status: approved, chemically balanced.
Gene Ontology function: GO:0004771 sterol ester esterase activity
Cross-references: MetaCyc STEROL-ESTERASE-RXN; KEGG R02115
Specific form of: a carboxylic ester + H2O = an alcohol + a carboxylate + H(+) (RHEA:21164)
General form of 3 reaction(s):
- ergosteryl hexadecanoate + H2O = ergosterol + hexadecanoate + H(+) (RHEA:33543)
- lanosteryl hexadecanoate + H2O = lanosterol + hexadecanoate + H(+) (RHEA:33547)
- a cholesterol ester + H2O = cholesterol + a fatty acid + H(+) (RHEA:36403)

Enzymes curated in Swiss-Prot (14 proteins, 7 organisms):
- Homo sapiens (Human): CEL, Bile salt-activated lipase (P19835; physiological direction left-to-right; experimental; PMID:8471055); LIPA, Lysosomal acid lipase/cholesteryl ester hydrolase (P38571; experimental; PMID:15269241, PMID:7204383, PMID:8112342); LIPN, Lipase member N (Q5VXI9; physiological direction left-to-right; curator inference; PMID:17562024)
- Saccharomyces cerevisiae (strain ATCC 204508 / S288c) (Baker's yeast): TGL1, Sterol esterase TGL1 (P34163; experimental; PMID:15713625, PMID:15922657, PMID:28866104); YEH1, Sterol esterase 1 (Q07804; experimental; PMID:15713625); YEH2, Sterol esterase 2 (Q07950; experimental; PMID:15713625)
- Bos taurus (Bovine): CEL, Bile salt-activated lipase (P30122; physiological direction left-to-right; by similarity)
- Crotalus adamanteus (Eastern diamondback rattlesnake): Putative lysosomal acid lipase/cholesteryl ester hydrolase (J3SDX8)
- Macaca fascicularis (Crab-eating macaque) (Cynomolgus monkey): LIPA, Lysosomal acid lipase/cholesteryl ester hydrolase (Q4R4S5; by similarity)
- Mus musculus (Mouse): Lipn, Lipase member N (Q3U4B4; physiological direction left-to-right; curator inference; PMID:20598663); Cel, Bile salt-activated lipase (Q64285; physiological direction left-to-right; by similarity); Lipa, Lysosomal acid lipase/cholesteryl ester hydrolase (Q9Z0M5; by similarity)
- Rattus norvegicus (Rat): Cel, Bile salt-activated lipase (P07882; physiological direction left-to-right; by similarity); Lipa, Lysosomal acid lipase/cholesteryl ester hydrolase (Q64194; by similarity)

Literature: PMID:5780846, PMID:4877146, PMID:19426, PMID:8471055
